Organism: Homo sapiens
Source: ComPPI, location

Members (12919):
1. DMRT3, DMRTA1, DMRTB1, DMRTC2, DMTF1, DMTN, DMWD, DMXL1, DMXL2, DNA2, DNAAF1, DNAAF10, DNAAF11, DNAAF3, DNAAF4, DNAAF5, DNAAF9, DNAH10, DNAH14, DNAH3, DNAH6, DNAH7, DNAJA2, DNAJB1, DNAJB2, DNAJB4, DNAJB5, DNAJB6, DNAJB8, DNAJB9, DNAJC1, DNAJC12, DNAJC13, DNAJC14, DNAJC17, DNAJC19, DNAJC2, DNAJC21, DNAJC30, DNAJC4, DNAJC6, DNAJC7, DNAJC8, DNAJC9, DNAL1, DNAL4, DNALI1, DNASE1, DNASE1L1, DNASE1L2
2. DNASE1L3, DND1, DNHD1, DNLZ, DNM1, DNM1L, DNM2, DNM3, DNMBP, DNMT1, DNMT3A, DNMT3B, DNMT3L, DNPH1, DNTT, DNTTIP1, DNTTIP2, DOC2A, DOCK1, DOCK10, DOCK11, DOCK4, DOCK5, DOCK6, DOCK7, DOCK8, DOCK9, DOHH, DOK1, DOK3, DOK6, DOK7, DOLK, DONSON, DOP1A, DOP1B, DOT1L, DPCD, DPEP1, DPF1, DPF2, DPF3, DPH1, DPH2, DPH3, DPH6, DPH7, DPP10, DPP3, DPPA2
3. DPPA3, DPPA4, DPY19L1, DPY19L2, DPY19L2P1, DPY19L3, DPY19L4, DPY30, DPYSL5, DQX1, DR1, DRAP1, DRC12, DRC3, DRC7, DRG1, DRG2, DRICH1, DROSHA, DRP2, DSCAM, DSCC1, DSE, DSEL, DSN1, DST, DTD1, DTL, DTNA, DTNB, DTNBP1, DTWD1, DTWD2, DTX1, DTX2, DTX3, DTX3L, DTX4, DUS1L, DUS3L, DUSP1, DUSP10, DUSP11, DUSP12, DUSP14, DUSP15, DUSP16, DUSP18, DUSP19, DUSP2
4. DUSP21, DUSP22, DUSP23, DUSP26, DUSP29, DUSP3, DUSP4, DUSP5, DUSP8, DUSP9, DUT, DUX1, DUX3, DUX4, DUX4L9, DVL2, DVL3, DXO, DYDC1, DYDC2, DYNC1I1, DYNC1I2, DYNC1LI1, DYNC1LI2, DYNC2I1, DYNLL1, DYNLRB1, DYNLT1, DYNLT3, DYNLT4, DYNLT5, DYRK1A, DYRK1B, DYRK2, DYRK3, DYRK4, DZANK1, DZIP1, DZIP1L, E1CEI4, E2F1, E2F2, E2F3, E2F4, E2F5, E2F6, E2F7, E2F8, E2GH26, E2QRF5
5. E2QRF9, E4F1, E5KLJ9, E5KP25, E5RFJ1, E5RFK1, E5RFK5, E5RFP2, E5RFY4, E5RGB3, E5RGQ5, E5RGS4, E5RGT3, E5RGV0, E5RH49, E5RH50, E5RH72, E5RHC2, E5RHK4, E5RHT1, E5RHT3, E5RIK9, E5RIW3, E5RIX8, E5RJ36, E5RJ67, E5RJN7, E7EM64, E7EMC0, E7EMP6, E7EMZ9, E7EN77, E7ENB6, E7ENF1, E7ENJ7, E7ENR5, E7ENR6, E7ENZ3, E7EPC8, E7EPI0, E7EPM6, E7EPN6, E7EPN9, E7EPP6, E7EPS7, E7EPX0, E7EQB3, E7EQD3, E7EQI7, E7EQN4
6. E7EQS8, E7EQT0, E7EQY4, E7ER26, E7ER68, E7ERK2, E7ERK8, E7ERK9, E7ERS3, E7ERW5, E7ES00, E7ES33, E7ES87, E7ESD2, E7ESI2, E7ET07, E7ETN2, E7ETR0, E7ETY2, E7EU96, E7EUC4, E7EUF1, E7EUK8, E7EUL7, E7EUV9, E7EUY1, E7EV54, E7EVB6, E7EVG6, E7EVI1, E7EVJ4, E7EVZ1, E7EW05, E7EW59, E7EW84, E7EWB6, E7EWD6, E7EWM3, E7EWN3, E7EWQ4, E7EWR4, E7EWW0, E7EWX6, E7EX28, E7EX77, E7EX82, E9PAP3, E9PAP7, E9PAV9, E9PAX0
7. E9PB28, E9PB61, E9PBC6, E9PBF6, E9PBG3, E9PBN4, E9PBZ2, E9PC20, E9PC40, E9PC49, E9PC66, E9PC69, E9PCA1, E9PCN4, E9PCV4, E9PCY7, E9PD14, E9PD50, E9PD53, E9PDG8, E9PDI2, E9PDV3, E9PE22, E9PE96, E9PEE8, E9PEH6, E9PEI0, E9PEI2, E9PES4, E9PEZ7, E9PF10, E9PF16, E9PF42, E9PFB9, E9PFE2, E9PFI4, E9PFI7, E9PFR3, E9PFR9, E9PFX5, E9PFX6, E9PG19, E9PGM9, E9PGP6, E9PGQ0, E9PGT6, E9PGW7, E9PGW9, E9PGZ4, E9PGZ7
8. E9PH18, E9PH57, E9PHI8, E9PHM6, E9PHR9, E9PHV5, E9PHY5, E9PI10, E9PIH3, E9PIL2, E9PIM0, E9PIN3, E9PIR1, E9PJ95, E9PJF4, E9PJK2, E9PJK4, E9PJL2, E9PJN1, E9PK67, E9PK91, E9PKC0, E9PKE2, E9PKL5, E9PKU7, E9PLB0, E9PLC4, E9PLI5, E9PLK9, E9PLM8, E9PLN6, E9PM53, E9PM64, E9PMA4, E9PMI6, E9PMR6, E9PMT2, E9PMU7, E9PN38, E9PN89, E9PNI7, E9PNL2, E9PNP3, E9PNT2, E9PP00, E9PP81, E9PP91, E9PPB3, E9PPJ0, E9PPM8
9. E9PPN1, E9PPX2, E9PQ56, E9PQZ5, E9PR89, E9PRI1, E9PRL4, E9PS74, E9PS93, EAF1, EAF2, EAPP, EARS2, EBF1, EBF2, EBF3, EBF4, EBLN2, EBNA1BP2, EBP, ECD, ECE2, ECEL1, ECH1, ECI2, ECM1, ECPAS, ECSCR, ECSIT, ECT2, EDA, EDARADD, EDC4, EDEM1, EDF1, EDN1, EDRF1, EED, EEF1A1, EEF1A2, EEF1AKMT3, EEF1B2, EEF1D, EEF1DP3, EEF1E1, EEF2K, EEF2KMT, EEFSEC, EEIG1, EEIG2
10. EEPD1, EFCAB12, EFCAB14, EFCAB3, EFCAB6, EFCAB7, EFHD1, EFHD2, EFNB2, EFNB3, EFR3A, EFR3B, EFS, EFTUD2, EGF, EGFL8, EGFR, EGLN1, EGLN2, EGLN3, EGR1, EGR2, EGR3, EGR4, EHBP1L1, EHD2, EHD3, EHF, EHMT1, EHMT2, EID1, EID2, EID2B, EID3, EIF1, EIF1AD, EIF2A, EIF2AK1, EIF2AK2, EIF2B2, EIF2B3, EIF2B4, EIF2B5, EIF2D, EIF2S1, EIF2S2, EIF2S3, EIF3A, EIF3B, EIF3C
11. EIF3CL, EIF3D, EIF3E, EIF3G, EIF3I, EIF3J, EIF3K, EIF3L, EIF3M, EIF4A1, EIF4A2, EIF4A3, EIF4B, EIF4E3, EIF4EBP1, EIF4EBP2, EIF4ENIF1, EIF4G1, EIF4G3, EIF4H, EIF5, EIF5A, EIF5B, EIF6, EIPR1, ELAC1, ELAC2, ELANE, ELAVL1, ELAVL2, ELAVL4, ELF1, ELF2, ELF3, ELF4, ELF5, ELFN1, ELFN2, ELK1, ELK3, ELK4, ELL, ELL2, ELL3, ELMOD1, ELMOD2, ELMOD3, ELOA, ELOA2, ELOB
12. ELOC, ELOF1, ELOVL5, ELP1, ELP2, ELP3, ELP4, ELP5, ELP6, EMC2, EMC6, EMC7, EMC8, EMCN, EMD, EME1, EME2, EMG1, EMILIN1, EML1, EML4, EMP1, EMP2, EMSY, EMX1, EMX2, EN1, EN2, ENAH, ENC1, ENDOD1, ENDOV, ENKD1, ENKUR, ENO1, ENOPH1, ENOX2, ENPP2, ENSA, ENTPD7, ENTR1, ENTREP2, ENTREP3, ENY2, EOGT, EOLA1, EOMES, EP300, EP400, EP400P1
13. EPAS1, EPB41, EPB41L1, EPB41L2, EPB41L4A, EPB41L5, EPC1, EPC2, EPG5, EPHA2, EPHA6, EPHB2, EPHB6, EPM2A, EPM2AIP1, EPN1, EPN2, EPN3, EPOP, EPPIN, EPS15L1, EPS8, EPS8L1, EPS8L2, EPS8L3, EPSTI1, ERAP1, ERBB2, ERBB4, ERBIN, ERC1, ERCC1, ERCC2, ERCC3, ERCC4, ERCC5, ERCC6, ERCC6L, ERCC6L2, ERCC8, ERF, ERG, ERG28, ERGIC1, ERGIC2, ERGIC3, ERH, ERI1, ERI2, ERI3
14. ERICH1, ERICH2, ERICH3, ERICH4, ERICH5, ERLIN1, ERLIN2, ERMN, ERMP1, ERP29, ERVK-10, ERVK-19, ERVW-1, ESCO1, ESCO2, ESF1, ESPL1, ESPN, ESR1, ESR2, ESRP1, ESRP2, ESRRA, ESRRB, ESRRG, ESS2, ESX1, ETAA1, ETF1, ETFBKMT, ETHE1, ETNK1, ETNPPL, ETS1, ETS2, ETV1, ETV2, ETV3, ETV3L, ETV4, ETV5, ETV6, ETV7, EVC, EVC2, EVI2A, EVI5, EVI5L, EVPL, EVX1
15. EVX2, EWSR1, EXD1, EXD2, EXD3, EXO1, EXO5, EXOC3, EXOC3L1, EXOC3L2, EXOC4, EXOC6, EXOC6B, EXOC7, EXOG, EXOSC1, EXOSC10, EXOSC2, EXOSC3, EXOSC4, EXOSC5, EXOSC6, EXOSC7, EXOSC8, EXOSC9, EXPH5, EXTL2, EYA1, EYA2, EYA3, EYA4, EZH1, EZH2, EZHIP, EZR, F11R, F2RL2, F2Z2E2, F2Z2P2, F2Z2Q2, F2Z2U4, F2Z2W7, F2Z2Y1, F2Z2Y4, F2Z381, F2Z393, F2Z3H6, F5GWD3, F5GWN5, F5GWV3
16. F5GWX5, F5GX09, F5GX28, F5GX32, F5GX83, F5GXB9, F5GXE4, F5GXF0, F5GXK4, F5GXQ0, F5GXR3, F5GXW5, F5GY04, F5GY05, F5GY10, F5GY68, F5GYA3, F5GYE8, F5GYM4, F5GYN7, F5GYU8, F5GZ28, F5GZ90, F5GZA9, F5GZK1, F5GZS7, F5GZY1, F5H013, F5H032, F5H0B3, F5H0C4, F5H0F9, F5H0I3, F5H0M7, F5H0R1, F5H0U3, F5H148, F5H189, F5H1N7, F5H269, F5H2A4, F5H2D5, F5H2M3, F5H2N6, F5H2T0, F5H2X7, F5H365, F5H3N7, F5H423, F5H4F1
17. F5H4S8, F5H4V9, F5H5U2, F5H658, F5H6A5, F5H6G4, F5H6H0, F5H6X6, F5H7C2, F5H7P7, F5H7S1, F5H7W1, F5H7W8, F5H8B4, F5H8F7, F5H8L0, F6M2K2, F6MDI1, F6QMI7, F6RAJ7, F6RGN5, F6RWC2, F6SGE3, F6T8Q0, F6TR53, F6U236, F6U4U2, F6VDE0, F6VEM6, F6VRR5, F6VUX8, F6W0P0, F6WF08, F6WIT2, F8A3, F8VPD4, F8VTQ9, F8VU11, F8VU39, F8VU51, F8VUB4, F8VV49, F8VV52, F8VVY5, F8VWT9, F8VXC8, F8VYN8, F8W0J4, F8W1M6, F8W1Z2
18. F8W6D9, F8W6I9, F8W6N3, F8W6N5, F8W726, F8W754, F8W7M8, F8W7T1, F8W7T7, F8W7U8, F8W7W8, F8W808, F8W876, F8W881, F8W8D4, F8W8I6, F8W8L6, F8W9F8, F8W9J4, F8W9L8, F8W9S8, F8W9Y9, F8WAE5, F8WAI0, F8WAI8, F8WAK5, F8WAL6, F8WAQ1, F8WB53, F8WBW8, F8WC19, F8WC47, F8WCM8, F8WCZ6, F8WD26, F8WDT5, F8WE91, F8WEC7, F8WEF8, F8WEL6, F8WEZ9, F8WJN3, FAAP100, FAAP20, FAAP24, FABP1, FABP4, FABP5, FADD, FADS3
19. FAF1, FAF2, FAHD1, FAM107A, FAM107B, FAM110A, FAM110B, FAM111A, FAM111B, FAM114A1, FAM117A, FAM117B, FAM120A, FAM120AOS, FAM120B, FAM120C, FAM124A, FAM124B, FAM131A, FAM131B, FAM131C, FAM133A, FAM133B, FAM135A, FAM135B, FAM13A, FAM13B, FAM13C, FAM149A, FAM149B1, FAM156A, FAM161A, FAM161B, FAM162A, FAM163B, FAM168A, FAM168B, FAM169A, FAM170A, FAM171A1, FAM171B, FAM177A1, FAM184A, FAM186B, FAM193A, FAM193B, FAM199X, FAM200A, FAM200C, FAM204A
20. FAM20B, FAM20C, FAM210A, FAM216A, FAM217B, FAM219A, FAM219B, FAM220A, FAM221A, FAM221B, FAM222A, FAM222B, FAM228A, FAM229B, FAM241B, FAM32A, FAM3A, FAM3B, FAM43A, FAM47B, FAM50A, FAM50B, FAM53A, FAM53B, FAM53C, FAM76A, FAM76B, FAM81A, FAM83A, FAM83B, FAM83D, FAM83F, FAM83G, FAM86B2, FAM86C1P, FAM89A, FAM8A1, FAM91A1, FAM98A, FAM98B, FAM9A, FAM9B, FAM9C, FAN1, FANCA, FANCB, FANCC, FANCD2, FANCE, FANCF
21. FANCG, FANCI, FANCL, FANCM, FANK1, FAR2, FARP1, FARP2, FARSB, FAS, FASLG, FASTK, FASTKD1, FASTKD2, FASTKD3, FASTKD5, FAT1, FAT4, FATE1, FAU, FAXC, FBF1, FBH1, FBL, FBLIM1, FBLL1, FBN2, FBP1, FBP2, FBRS, FBRSL1, FBXL14, FBXL15, FBXL17, FBXL18, FBXL19, FBXL2, FBXL22, FBXL3, FBXL4, FBXL6, FBXO10, FBXO11, FBXO16, FBXO2, FBXO24, FBXO25, FBXO27, FBXO28, FBXO3
22. FBXO31, FBXO32, FBXO33, FBXO34, FBXO36, FBXO38, FBXO39, FBXO4, FBXO41, FBXO42, FBXO43, FBXO44, FBXO46, FBXO48, FBXO5, FBXO7, FBXO8, FBXW10, FBXW11, FBXW2, FBXW5, FBXW7, FBXW8, FBXW9, FCER1G, FCF1, FCHO1, FCHO2, FCHSD1, FCHSD2, FCMR, FDPS, FEM1A, FEM1B, FEM1C, FEN1, FER, FERD3L, FERMT2, FERMT3, FERRY3, FES, FEZ2, FEZF1, FEZF2, FGA, FGB, FGD2, FGD3, FGD4
23. FGF10, FGF11, FGF12, FGF13, FGF14, FGF18, FGF2, FGF5, FGF7, FGFR1, FGFR1OP2, FGFR2, FGG, FGGY, FHIP1A, FHIP1B, FHIP2A, FHIP2B, FHIT, FHL1, FHL2, FHL3, FHL5, FHOD1, FHOD3, FIBP, FICD, FIG4, FIGLA, FIGN, FIGNL1, FILIP1, FIP1L1, FIRRM, FIS1, FIZ1, FJX1, FKBP14, FKBP15, FKBP1B, FKBP3, FKBP4, FKBP5, FKBP6, FKBP8, FKBPL, FKRP, FKTN, FLCN, FLI1
24. FLII, FLNA, FLNC, FLOT1, FLT4, FLYWCH1, FLYWCH2, FMC1, FMN1, FMN2, FMNL2, FMR1, FN3KRP, FNBP1, FNBP1L, FNBP4, FNDC11, FNDC4, FNDC8, FNIP1, FOLR1, FOS, FOSB, FOSL1, FOSL2, FOXA1, FOXA2, FOXA3, FOXB1, FOXC1, FOXC2, FOXD1, FOXD2, FOXD3, FOXD4, FOXD4L1, FOXD4L3, FOXD4L6, FOXE1, FOXF1, FOXF2, FOXG1, FOXH1, FOXI1, FOXI2, FOXJ1, FOXJ2, FOXJ3, FOXK1, FOXK2
25. FOXL1, FOXL2, FOXM1, FOXN1, FOXN2, FOXN3, FOXN4, FOXO1, FOXO3, FOXO4, FOXO6, FOXP1, FOXP2, FOXP3, FOXP4, FOXQ1, FOXR1, FOXR2, FOXS1, FPR1, FRA10AC1, FRAS1, FRAT2, FREM1, FRG1, FRK, FRMD1, FRMD3, FRMD4A, FRMD4B, FRMD6, FRMD7, FRMD8, FRMD8P1, FRMPD1, FRMPD2, FRMPD4, FRRS1L, FRS3, FRY, FRYL, FSAF1, FSBP, FSD1, FSD1L, FSD2, FSIP1, FSIP2, FSTL3, FTO
26. FTSJ3, FUBP1, FUBP3, FURIN, FUS, FUT10, FUT11, FUT9, FUZ, FXR1, FXR2, FXYD1, FXYD2, FXYD6, FYB1, FYB2, FYN, FYTTD1, FZD10, FZD2, FZD4, FZD7, FZR1, G0Z2K0, G1UD79, G2E3, G3BP1, G3BP2, G3V121, G3V124, G3V131, G3V144, G3V162, G3V167, G3V174, G3V1B0, G3V1J0, G3V1J5, G3V1K2, G3V1M0, G3V1P2, G3V1P5, G3V1Q4, G3V1R5, G3V1S3, G3V1S4, G3V1S7, G3V1T9, G3V1X1, G3V212
27. G3V219, G3V256, G3V2F4, G3V2F7, G3V2K3, G3V2M4, G3V2U7, G3V2W1, G3V302, G3V347, G3V3A4, G3V3R7, G3V411, G3V439, G3V529, G3V5E1, G3V5S9, G3V5T9, G3V5X7, G3XA84, G3XA89, G3XAA4, G3XAE9, G3XAH6, G3XAM1, G3XAP0, G5E940, G5E962, G5E972, G5E975, G5E994, G5E9A6, G5E9B8, G5E9C2, G5E9D4, G5E9H3, G5E9H6, G5E9M4, G5E9M9, G5E9N2, G5E9R9, G5E9U9, G5E9W0, G5E9W2, G5E9X2, G5E9Y7, G5EA09, G5EA30, G5EA36, G5EA39
28. G5EA44, G8JLB6, G8JLD3, G8JLG1, G8JLH2, GAB1, GAB2, GAB3, GABARAPL1, GABARAPL2, GABPA, GABPB1, GABPB2, GABRA5, GADD45A, GADD45B, GADD45G, GADD45GIP1, GAGE1, GAGE12F, GAGE12G, GAGE12I, GAGE2E, GAGE4, GAGE8, GAK, GAL3ST4, GALE, GALK2, GALM, GALNT10, GALNT14, GALNT16, GALNT5, GALNT6, GALNT7, GAMT, GANAB, GANC, GAPDH, GAPDHS, GAPVD1, GAR1, GAREM1, GAREM2, GARIN1A, GARIN1B, GARIN2, GARIN3, GARIN5A
29. GARIN5B, GARIN6, GARNL3, GARRE1, GAS1, GAS2, GAS2L3, GAS7, GASK1B, GATA1, GATA2, GATA3, GATA4, GATA5, GATA6, GATAD1, GATAD2A, GATAD2B, GATD1, GBA2, GBE1, GBP2, GCAT, GCC2, GCFC2, GCH1, GCHFR, GCKR, GCLC, GCLM, GCM1, GCM2, GCNT1, GCSAM, GCSAML, GDA, GDE1, GDF11, GDF15, GDF6, GDNF, GDPD3, GEMIN2, GEMIN4, GEMIN5, GEMIN6, GEMIN7, GEMIN8, GEN1, GET1
30. GET3, GET4, GFER, GFI1, GFI1B, GFM1, GFOD1, GFOD2, GFPT1, GFRA1, GFUS, GGA1, GGN, GGNBP2, GGT5, GGT7, GHDC, GHRHR, GID4, GID8, GIGYF1, GIGYF2, GIMAP4, GIMAP6, GIMAP7, GIN1, GINM1, GINS1, GINS2, GINS3, GINS4, GIPC1, GIPC2, GIPC3, GIT2, GJA1, GJB4, GK5, GLB1L2, GLCCI1, GLDC, GLE1, GLI1, GLI2, GLI3, GLI4, GLIS1, GLIS2, GLIS3, GLMN
31. GLMP, GLO1, GLOD4, GLOD5, GLRX2, GLYR1, GMCL1, GMCL2, GMEB1, GMEB2, GMFB, GMFG, GMIP, GMNC, GMNN, GMPPA, GMPPB, GMPR2, GNA15, GNAI1, GNAI2, GNAI3, GNAL, GNAQ, GNAS, GNAT3, GNAZ, GNB1, GNB1L, GNB2, GNB3, GNB4, GNB5, GNG5, GNL1, GNL2, GNL3, GNL3L, GNPTAB, GOLGA2, GOLGA3, GOLGA6L2, GOLGA6L9, GOLGA8A, GOLGA8B, GOLGA8DP, GOLGA8F, GOLGA8G, GOLGB1, GOLPH3L
32. GOLT1A, GOLT1B, GON4L, GON7, GOPC, GORAB, GORASP2, GOSR2, GOT1, GP1BB, GP5, GP6, GP9, GPALPP1, GPANK1, GPATCH1, GPATCH11, GPATCH2, GPATCH2L, GPATCH4, GPATCH8, GPBP1, GPBP1L1, GPC1, GPC5, GPCPD1, GPI, GPKOW, GPN1, GPN3, GPR107, GPR137, GPR155, GPR161, GPR183, GPR37, GPR50, GPR63, GPR87, GPRASP1, GPRASP2, GPRASP3, GPRC5A, GPRC5B, GPRIN1, GPRIN2, GPRIN3, GPS1, GPS2, GPSM1
33. GPSM2, GPSM3, GPX1, GPX2, GPX4, GPX7, GRAMD1B, GRAMD1C, GRAMD2A, GRAMD2B, GRAMD4, GRAP2, GRAPL, GRB10, GRB14, GRB2, GRB7, GREB1, GREB1L, GRHL1, GRHL2, GRHL3, GRHPR, GRIK5, GRINA, GRIP1, GRIP2, GRIPAP1, GRK3, GRK5, GRK6, GRPEL1, GRSF1, GRTP1, GRWD1, GSC, GSC2, GSDMA, GSDMD, GSE1, GSK3B, GSKIP, GSN, GSS, GSTCD, GSTO2, GSTT2B, GSTZ1, GSX2, GTF2A1
34. GTF2A1L, GTF2A2, GTF2B, GTF2E1, GTF2E2, GTF2F1, GTF2F2, GTF2H1, GTF2H2, GTF2H2C, GTF2H3, GTF2H4, GTF2H5, GTF2I, GTF2IRD1, GTF2IRD2, GTF2IRD2B, GTF3A, GTF3C1, GTF3C2, GTF3C3, GTF3C4, GTF3C5, GTF3C6, GTPBP1, GTPBP2, GTPBP3, GTPBP4, GTPBP6, GTSE1, GTSF1, GUCD1, GUCY1A1, GUCY1A2, GUCY2D, GUCY2F, GUF1, GULP1, GXYLT2, GYG2, GZF1, GZMA, GZMB, H0UI80, H0Y2M0, H0Y2V6, H0Y2X5, H0Y413, H0Y4W6, H0Y4X3
35. H0Y517, H0Y568, H0Y5B0, H0Y6H0, H0Y714, H0Y746, H0Y7E6, H0Y7U4, H0Y7Y4, H0Y8A2, H0Y8Y7, H0Y9L7, H0YBA1, H0YBV7, H0YC01, H0YCH8, H0YCX2, H0YDF6, H0YDH4, H0YDU7, H0YDZ5, H0YEX5, H0YHG0, H0YIS7, H0YJT2, H0YJZ4, H0YKT4, H0YL19, H0YL54, H0YL70, H0YLC2, H0YLL6, H0YLM1, H0YLN8, H0YLR8, H0YM30, H0YN18, H0YNA8, H0YNH1, H0YNJ6, H0YNS4, H0YNU5, H0YNU9, H0YNW5, H1-0, H1-1, H1-10, H1-2, H1-3, H1-4
36. H1-5, H1-6, H1-7, H2AB1, H2AB3, H2AC1, H2AC12, H2AC14, H2AC15, H2AC18, H2AC20, H2AC21, H2AC25, H2AC4, H2AC6, H2AC7, H2AJ, H2AP, H2AX, H2AZ1, H2AZ2, H2BC1, H2BC11, H2BC12, H2BC12L, H2BC13, H2BC14, H2BC15, H2BC17, H2BC18, H2BC20P, H2BC21, H2BC26, H2BC3, H2BC5, H2BC7, H2BC9, H2BW1, H2BW2, H3-3A, H3-4, H3-5, H3-7, H3BM14, H3BM74, H3BMC5, H3BMF4, H3BMM9, H3BMS0, H3BN52
37. H3BN63, H3BN78, H3BN99, H3BNM8, H3BNT4, H3BP16, H3BPJ7, H3BQ24, H3BQF2, H3BQL7, H3BQN8, H3BQR2, H3BRH9, H3BRL8, H3BRT4, H3BS01, H3BS42, H3BSK8, H3BTP3, H3BTS1, H3BUD5, H3BUN6, H3BV40, H3C11, H3C15, H4C4, H4C7, H7BXC7, H7BXF5, H7BXG1, H7BXH2, H7BXH9, H7BXY1, H7BXY3, H7BY63, H7BY84, H7BYC7, H7BYN4, H7BYP4, H7BYT1, H7BZ66, H7C0E9, H7C0N4, H7C1C2, H7C1U3, H7C2E6, H7C2Q8, H7C3D2, H7C4C8, H7C4R2
38. H7C5E9, H7C5Q0, H8Y6P7, H9KV77, H9ZYI9, HABP4, HACD3, HACE1, HADH, HADHB, HAND1, HAND2, HAP1, HAPSTR1, HAS1, HAS2, HASPIN, HAT1, HAUS2, HAUS3, HAUS5, HAUS6, HAUS7, HAUS8, HAX1, HBB, HBP1, HBS1L, HCFC1, HCFC1R1, HCFC2, HCK, HCLS1, HDAC1, HDAC10, HDAC11, HDAC2, HDAC3, HDAC4, HDAC5, HDAC6, HDAC7, HDAC8, HDAC9, HDDC2, HDDC3, HDGF, HDGFL2, HDGFL3, HDHD2
39. HDHD3, HDLBP, HDX, HEATR1, HEATR3, HEATR5B, HEBP1, HECA, HECTD1, HECTD2, HECTD3, HECTD4, HECW2, HEG1, HELB, HELLS, HELQ, HELZ, HELZ2, HEMGN, HEMK2, HERC2, HERC3, HERC4, HERC5, HERC6, HERPUD1, HERPUD2, HES1, HES4, HES5, HES6, HES7, HESX1, HEXD, HEXIM1, HEXIM2, HEY1, HEY2, HEYL, HFE, HFM1, HGH1, HHEX, HHIP, HHIPL2, HIBCH, HIC1, HIC2, HID1
40. HIF1A, HIF1AN, HIF3A, HIGD1A, HIKESHI, HILPDA, HINFP, HINT1, HINT2, HINT3, HIP1R, HIPK1, HIPK2, HIPK3, HIPK4, HIRA, HIRIP3, HIVEP1, HIVEP2, HIVEP3, HJURP, HLA-B, HLA-DPB1, HLCS, HLF, HLTF, HLX, HMBOX1, HMCES, HMG20A, HMG20B, HMGA1, HMGA2, HMGB1, HMGB2, HMGB3, HMGB4, HMGCS1, HMGN1, HMGN2, HMGN3, HMGN4, HMGN5, HMGXB3, HMGXB4, HMOX1, HMX2, HMX3, HNF1A, HNF1B
41. HNF4A, HNF4G, HNRNPA0, HNRNPA1, HNRNPA1L2, HNRNPA2B1, HNRNPA3, HNRNPAB, HNRNPC, HNRNPCL1, HNRNPCL2, HNRNPCL3, HNRNPCL4, HNRNPD, HNRNPDL, HNRNPF, HNRNPH1, HNRNPH2, HNRNPH3, HNRNPK, HNRNPL, HNRNPLL, HNRNPM, HNRNPR, HNRNPU, HNRNPUL1, HNRNPUL2, HOMER3, HOMEZ, HOOK1, HOOK2, HOPX, HORMAD1, HORMAD2, HOXA1, HOXA10, HOXA11, HOXA13, HOXA2, HOXA3, HOXA5, HOXA7, HOXA9, HOXB1, HOXB13, HOXB2, HOXB3, HOXB4, HOXB5, HOXB6
42. HOXB7, HOXB8, HOXB9, HOXC10, HOXC11, HOXC13, HOXC4, HOXC5, HOXC6, HOXC8, HOXC9, HOXD1, HOXD10, HOXD11, HOXD12, HOXD13, HOXD3, HOXD4, HOXD8, HOXD9, HP1BP3, HPCAL4, HPF1, HPGD, HPN, HPS5, HPSE, HPX, HR, HROB, HS1BP3, HS6ST1, HS6ST2, HSBP1, HSBP1L1, HSCB, HSD11B1L, HSD17B4, HSD17B6, HSF1, HSF2, HSF2BP, HSF4, HSF5, HSFX2, HSFY2, HSH2D, HSP90AA1, HSP90AA2P, HSP90AB1
43. HSP90AB2P, HSP90B1, HSP90B2P, HSPA13, HSPA1A, HSPA1B, HSPA1L, HSPA2, HSPA4, HSPA4L, HSPA5, HSPA6, HSPA7, HSPA8, HSPB1, HSPB2, HSPB3, HSPB6, HSPB7, HSPB8, HSPB9, HSPBAP1, HSPD1, HSPG2, HSPH1, HTATIP2, HTATSF1, HTD2, HTR2B, HTR7, HTRA2, HTT, HUNK, HUS1, HUS1B, HUWE1, HYAL2, HYCC1, HYCC2, HYDIN, HYLS1, HYPK, I3L072, I3L0A0, I3L0X5, I3L182, I3L1H5, I3L1N5, I3L232, I3L2B0
44. I3L2C7, I3L2H2, I3L2M9, I3L3E8, I3L3H0, I3L3H6, I3L3R1, I3L3W6, I3L3Z2, I3L4V0, I3NI02, I3VM54, I6L8A6, I6L9I8, IAH1, IBTK, ICAM3, ICE1, ICE2, ID1, ID2, ID3, ID4, IDE, IDH1, IDH2, IDH3G, IER2, IER3, IER5, IFFO1, IFFO2, IFI16, IFI27, IFI27L2, IFI35, IFI44, IFIH1, IFNA8, IFNGR2, IFRD2, IFT122, IFT20, IFT25, IFT27, IFT43, IFT46, IFT56, IFT57, IFT70A
45. IFT70B, IFT88, IGDCC4, IGF2, IGF2BP1, IGF2BP2, IGF2BP3, IGFALS, IGFBP3, IGFBP5, IGFL2, IGFN1, IGHMBP2, IGSF10, IGSF3, IGSF5, IGSF9, IGSF9B, IHO1, IK, IKBIP, IKBKE, IKBKG, IKZF1, IKZF2, IKZF3, IKZF4, IKZF5, IL12RB1, IL13RA1, IL15, IL15RA, IL16, IL17RA, IL17RD, IL17REL, IL18, IL19, IL1RAP, IL31RA, IL33, IL36B, IL37, ILDR1, ILF2, ILF3, ILK, ILKAP, ILRUN, IMP3
46. IMP4, IMPA1, IMPA2, IMPACT, IMPDH1, IMPDH2, IMUP, INA, INAVA, INCA1, INCENP, INF2, ING1, ING2, ING3, ING4, ING5, INIP, INKA1, INKA2, INO80, INO80B, INO80C, INO80D, INO80E, INPP4A, INPP5D, INPP5E, INPP5F, INPP5J, INPP5K, INPPL1, INSC, INSM1, INSM2, INSR, INSYN1, INSYN2A, INTS1, INTS10, INTS11, INTS12, INTS13, INTS14, INTS15, INTS2, INTS3, INTS4, INTS5, INTS6
47. INTS6L, INTS7, INTS8, INTS9, INVS, IP6K1, IP6K2, IP6K3, IPCEF1, IPMK, IPO11, IPO13, IPO4, IPO5, IPO7, IPO8, IPO9, IPPK, IQCB1, IQCC, IQCE, IQCF1, IQCF2, IQCG, IQCH, IQCJ-SCHIP1, IQCK, IQCN, IQGAP1, IQGAP3, IQSEC1, IQSEC2, IQUB, IRAG1, IRAG2, IRAK1, IRAK2, IRAK3, IRAK4, IRF1, IRF2, IRF2BP1, IRF2BP2, IRF2BPL, IRF3, IRF4, IRF5, IRF6, IRF7, IRF8
48. IRF9, IRGQ, IRS1, IRS2, IRX1, IRX2, IRX3, IRX4, IRX5, IRX6, ISCA1, ISCU, ISG20, ISG20L2, ISL1, ISL2, ISM2, ISOC1, ISOC2, IST1, ISX, ISY1, ISYNA1, ITCH, ITFG2, ITGA2, ITGA2B, ITGA6, ITGA9, ITGB1BP1, ITGB1BP2, ITGB3, ITGB3BP, ITGB6, ITIH5, ITK, ITPKA, ITPKB, ITPKC, ITPR2, ITPR3, ITPRID2, ITSN2, IVD, IVL, IVNS1ABP, IWS1, IYD, IZUMO2, J3KMX2
49. J3KMY6, J3KMZ8, J3KN01, J3KN16, J3KN38, J3KN53, J3KN66, J3KNB8, J3KNE1, J3KNE2, J3KNE8, J3KNF6, J3KNG2, J3KNG8, J3KNH0, J3KNJ3, J3KNQ1, J3KNS1, J3KNW5, J3KNX4, J3KNY1, J3KNZ9, J3KP15, J3KPC0, J3KPD3, J3KPF9, J3KPI6, J3KPJ3, J3KPK1, J3KPP4, J3KPT4, J3KPY5, J3KQ21, J3KQ26, J3KQ34, J3KQ40, J3KQ41, J3KQ69, J3KQC8, J3KQH6, J3KQL8, J3KQS6, J3KQV8, J3KQY6, J3KR25, J3KR33, J3KR35, J3KR69, J3KRC8, J3KRN4
50. J3KRQ7, J3KS15, J3KSB8, J3KSE9, J3KSI9, J3KSP1, J3KSZ7, J3KSZ8, J3KT10, J3KT72, J3KT76, J3KTA4, J3KTE1, J3KTE4, J3KTH2, J3KTI4, J3QKD2, J3QKQ6, J3QL33, J3QQP3, J3QQS3, J3QQW9, J3QQY0, J3QR07, J3QR09, J3QR12, J3QRB6, J3QRS3, J3QS66, J3QSH4, J3QSH9, J3QSY4, J3QSZ5, J3QT09, J9JID5, J9JIE5, JADE1, JADE2, JADE3, JAK1, JAK2, JAK3, JAM2, JAML, JARID2, JAZF1, JCAD, JDP2, JHY, JKAMP
51. JMJD1C, JMJD4, JMJD6, JMJD7, JMY, JPH1, JPH3, JPH4, JPT1, JPT2, JRK, JRKL, JUN, JUNB, JUND, JUP, K4DI89, K4DI93, K7EIE6, K7EIG1, K7EIS8, K7EIY8, K7EJH0, K7EJQ7, K7EK07, K7EK35, K7EKC0, K7EKI8, K7EKQ4, K7ELC4, K7ELE3, K7ELP9, K7ELS0, K7EM05, K7EM37, K7EME3, K7EMK7, K7EMM4, K7EN59, K7EN60, K7ENV2, K7EPM4, K7EPQ8, K7EPW3, K7EQG9, K7EQI9, K7EQR7, K7ER43, K7ER86, K7ERB6
52. K7ES11, K7ES61, K7ESE9, K7ESL1, KALRN, KANK4, KANSL1, KANSL1L, KANSL2, KANSL3, KARS1, KASH5, KAT14, KAT2A, KAT2B, KAT5, KAT6A, KAT6B, KAT7, KAT8, KATNA1, KATNAL1, KATNAL2, KATNB1, KATNBL1, KATNIP, KAZN, KBTBD2, KBTBD4, KCMF1, KCNB2, KCNC1, KCNC2, KCNC4, KCND1, KCND2, KCNE4, KCNH2, KCNIP1, KCNIP2, KCNIP3, KCNIP4, KCNK13, KCNK5, KCNN3, KCNRG, KCTD1, KCTD10, KCTD11, KCTD13
53. KCTD15, KCTD16, KCTD18, KCTD2, KCTD20, KCTD3, KCTD6, KCTD7, KCTD8, KCTD9, KDF1, KDM1A, KDM1B, KDM2A, KDM2B, KDM3A, KDM3B, KDM4A, KDM4B, KDM4C, KDM4D, KDM5A, KDM5B, KDM5C, KDM5D, KDM6A, KDM6B, KDM8, KEAP1, KHDC4, KHDRBS1, KHDRBS2, KHDRBS3, KHK, KHNYN, KHSRP, KIAA0040, KIAA0232, KIAA0319L, KIAA0408, KIAA0586, KIAA0753, KIAA0825, KIAA0930, KIAA1143, KIAA1191, KIAA1217, KIAA1328, KIAA1549, KIAA1549L
54. KIAA1586, KIAA1671, KIAA1958, KICS2, KIDINS220, KIF12, KIF13A, KIF13B, KIF14, KIF15, KIF16B, KIF17, KIF18A, KIF18B, KIF1A, KIF1B, KIF20A, KIF20B, KIF22, KIF23, KIF24, KIF25, KIF26A, KIF26B, KIF27, KIF2A, KIF2B, KIF2C, KIF3A, KIF3B, KIF3C, KIF4A, KIF4B, KIF5A, KIF6, KIF7, KIF9, KIFAP3, KIFBP, KIFC1, KIFC2, KIN, KIRREL2, KIRREL3-AS3, KLC2, KLC3, KLF1, KLF10, KLF11, KLF12
55. KLF13, KLF15, KLF16, KLF2, KLF3, KLF4, KLF5, KLF6, KLF7, KLF8, KLF9, KLHDC10, KLHDC2, KLHDC3, KLHDC4, KLHL11, KLHL15, KLHL17, KLHL18, KLHL20, KLHL21, KLHL22, KLHL23, KLHL25, KLHL35, KLHL41, KLHL6, KLHL7, KLHL8, KLK1, KLK3, KLK6, KLK7, KLRG1, KMT2A, KMT2B, KMT2C, KMT2D, KMT2E, KMT5A, KMT5B, KMT5C, KNL1, KNOP1, KNSTRN, KNTC1, KPNA1, KPNA2, KPNA3, KPNA4
56. KPNA5, KPNA6, KPNA7, KPNB1, KPTN, KRAS, KRBA1, KRBA2, KRBOX4, KRBOX5, KRCC1, KREMEN1, KRI1, KRR1, KRT1, KRT10, KRT14, KRT15, KRT16, KRT17, KRT2, KRT222, KRT28, KRT34, KRT5, KRT6B, KRT6C, KRT77, KRT78, KRT9, KRTCAP3, KSR1, KSR2, KTI12, KXD1, KY, KYAT1, KYAT3, KYNU, L1CAM, L1RE1, L1TD1, L3MBTL1, L3MBTL2, L3MBTL3, L3MBTL4, LACTB2, LAD1, LAGE3, LAMA5
57. LAMB2, LAMB3, LAMTOR1, LAMTOR2, LANCL1, LANCL2, LAP3, LARP1, LARP1B, LARP4, LARP4B, LARP6, LARP7, LARS1, LARS2, LAS1L, LAS2, LASP1, LAT, LATS1, LATS2, LBHD1, LBR, LBX1, LBX2, LCA5, LCA5L, LCAT, LCMT1, LCMT2, LCOR, LCORL, LDB1, LDB2, LDB3, LDHB, LDLRAD4, LDOC1, LEF1, LEMD1, LEMD2, LEMD3, LENG1, LENG8, LENG9, LEO1, LETM2, LETMD1, LEUTX, LGALS1
58. LGALS12, LGALS13, LGALS2, LGALS3, LGALS9, LGALSL, LGMN, LGR6, LGSN, LHFPL4, LHPP, LHX1, LHX2, LHX3, LHX4, LHX6, LHX8, LHX9, LIAT1, LIFR, LIG1, LIG3, LIG4, LIMA1, LIMCH1, LIMD1, LIMD2, LIME1, LIMK1, LIMK2, LIMS1, LIMS2, LIMS3, LIN28A, LIN28B, LIN37, LIN52, LIN54, LIN9, LINC00526, LINC00574, LINC00612, LINC02693, LINC02915, LINC03040, LINS1, LIPA, LIPC, LITAF, LIX1L
59. LLGL1, LLGL2, LLPH, LMBRD2, LMCD1, LMNA, LMNB1, LMNB2, LMNTD1, LMNTD2, LMO1, LMO2, LMO3, LMO4, LMO7, LMOD1, LMOD3, LMTK2, LMTK3, LMX1A, LMX1B, LNP1, LNPK, LONP1, LONRF1, LONRF2, LONRF3, LOXL2, LPAR1, LPAR4, LPIN1, LPIN2, LPIN3, LPP, LPXN, LRATD1, LRATD2, LRCH1, LRCH2, LRCH3, LRCH4, LRIF1, LRIG1, LRIG2, LRIG3, LRP1, LRP10, LRP12, LRP5L, LRPPRC
60. LRR1, LRRC10, LRRC14, LRRC20, LRRC23, LRRC26, LRRC27, LRRC28, LRRC32, LRRC40, LRRC41, LRRC42, LRRC45, LRRC46, LRRC47, LRRC49, LRRC51, LRRC56, LRRC58, LRRC59, LRRC61, LRRC71, LRRC8B, LRRC8D, LRRFIP1, LRRFIP2, LRRIQ1, LRRIQ3, LRRK1, LRRK2, LRRN3, LRRN4, LRRN4CL, LRSAM1, LRWD1, LSG1, LSM1, LSM10, LSM11, LSM12, LSM14A, LSM14B, LSM2, LSM3, LSM4, LSM5, LSM6, LSM7, LSM8, LSP1
61. LSR, LST1, LTA4H, LTB4R2, LTBP1, LTBP2, LTBP3, LTC4S, LTF, LTO1, LTV1, LUC7L, LUC7L2, LUC7L3, LURAP1L, LUZP1, LUZP2, LUZP4, LXN, LY6G5B, LY6G6C, LY6G6D, LYAR, LYL1, LYN, LYPD5, LYPLA1, LYRM1, LYRM4, LYSMD1, LYSMD2, LYST, LYZ, LZIC, LZTS1, M0QXA0, M0QXA7, M0QXS5, M0QY25, M0QYC5, M0QYT9, M0QYZ8, M0QZ59, M0QZI7, M0QZM7, M0R104, M0R160, M0R1D2, M0R1N9, M0R2B3
62. M0R2B7, M0R2F0, M0R2Z9, M1AP, M1S623, M9RSF4, MAB21L1, MAB21L2, MAB21L3, MAB21L4, MACIR, MACO1, MACROD1, MACROD2, MACROH2A1, MACROH2A2, MAD1L1, MAD2L1, MAD2L1BP, MAD2L2, MADD, MAEA, MAEL, MAF, MAF1, MAFA, MAFB, MAFF, MAFG, MAFIP, MAFK, MAGEA1, MAGEA10, MAGEA11, MAGEA2B, MAGEA4, MAGEB1, MAGEB18, MAGEB2, MAGEB3, MAGEB4, MAGEB6, MAGEC1, MAGEC2, MAGEC3, MAGED1, MAGED2, MAGED4, MAGEE1, MAGEF1
63. MAGEH1, MAGEL2, MAGI1, MAGI2, MAGI3, MAGOH, MAGOHB, MAJIN, MAK, MAK16, MALT1, MAMDC2, MAML1, MAML2, MAML3, MAMSTR, MAN2B1, MAN2C1, MANBAL, MANEAL, MAOB, MAP1A, MAP1LC3A, MAP1LC3B, MAP1LC3B2, MAP1S, MAP2, MAP2K3, MAP2K4, MAP2K5, MAP2K6, MAP2K7, MAP3K10, MAP3K12, MAP3K13, MAP3K14, MAP3K19, MAP3K2, MAP3K20, MAP3K21, MAP3K3, MAP3K4, MAP3K5, MAP3K6, MAP3K7, MAP3K7CL, MAP3K9, MAP4, MAP4K1, MAP4K2
64. MAP4K4, MAP7, MAP7D1, MAP7D2, MAP7D3, MAP9, MAPK10, MAPK11, MAPK12, MAPK13, MAPK14, MAPK15, MAPK1IP1L, MAPK3, MAPK4, MAPK6, MAPK7, MAPK8, MAPK8IP1, MAPK8IP2, MAPK9, MAPKAP1, MAPKAPK2, MAPKAPK3, MAPKAPK5, MAPKBP1, MAPRE1, MAPRE2, MAPT, MARCHF10, MARCHF6, MARCHF7, MARCKS, MARCKSL1, MARF1, MARK1, MARK2, MARK3, MARK4, MARS1, MARVELD2, MASP1, MAST1, MAST2, MAST3, MAST4, MASTL, MAT2A, MAT2B, MATCAP1
65. MATCAP2, MATK, MATR3, MAU2, MAX, MAZ, MBD1, MBD2, MBD3, MBD3L1, MBD3L2, MBD3L3, MBD4, MBD5, MBD6, MBIP, MBLAC2, MBNL1, MBNL2, MBNL3, MBP, MBTD1, MBTPS2, MCC, MCEE, MCIDAS, MCL1, MCM10, MCM2, MCM3, MCM3AP, MCM4, MCM5, MCM6, MCM7, MCM8, MCM9, MCMBP, MCOLN3, MCPH1, MCRIP1, MCRIP2, MCRS1, MCTP2, MCUB, MCUR1, MDC1, MDFI, MDFIC, MDM1
66. MDM2, MDM4, MDN1, MDP1, ME1, MEA1, MEAF6, MEAK7, MECOM, MECP2, MED1, MED10, MED11, MED12, MED12L, MED13, MED13L, MED14, MED15, MED16, MED17, MED18, MED19, MED20, MED21, MED22, MED23, MED24, MED25, MED26, MED27, MED28, MED29, MED30, MED31, MED4, MED6, MED7, MED8, MED9, MEF2A, MEF2B, MEF2C, MEF2D, MEFV, MEGF8, MEI4, MEIG1, MEIOB, MEIOC
67. MEIS1, MEIS2, MEIS3, MELK, MEN1, MEOX1, MEOX2, MEPCE, MESD, MESP2, METAP1, METAP1D, METAP2, METRN, METTL1, METTL14, METTL16, METTL17, METTL18, METTL21A, METTL21C, METTL22, METTL23, METTL25B, METTL3, METTL5, METTL9, MEX3B, MEX3C, MEX3D, MFAP1, MFAP3, MFF, MFGE8, MFHAS1, MFSD1, MFSD10, MFSD11, MFSD12, MFSD14B, MFSD6, MFSD8, MFSD9, MGA, MGARP, MGAT3, MGAT4B, MGAT5B, MGLL, MGME1

Category: nucleus (part 2 of 4)